GMP biosynthesis in Bartonella henselae (strain ATCC 49882 / DSM 28221 / CCUG 30454 / Houston 1) (Rochalimaea henselae)

Class: Purine metabolism

Sub-pathway: GMP from XMP (L-Gln route)
Step 1 of 1: GMP synthase [glutamine-hydrolyzing], gene guaA (BH01820), UniProt Q6G5J3, EC 6.3.5.2
  XMP + L-glutamine + ATP + H2O = GMP + L-glutamate + AMP + diphosphate + 2 H(+) [RHEA:11680]
  Function: Catalyzes the synthesis of GMP from XMP.
  Evidence for the pathway: by sequence model
